Organism: Arabidopsis thaliana
Source: PlantGSEA

Genes (20):
- KCS4 (3-ketoacyl-CoA synthase 4)
- KCS21 (3-ketoacyl-CoA synthase 21)
- KCS11 (3-ketoacyl-CoA synthase 11)
- KCS12 (3-ketoacyl-CoA synthase 12)
- KCS2 (3-ketoacyl-CoA synthase 2)
- KCS9 (3-ketoacyl-CoA synthase 9)
- KCS8 (3-ketoacyl-CoA synthase 8)
- KCS17 (3-ketoacyl-CoA synthase 17)
- KCS7 (3-ketoacyl-CoA synthase 7)
- KCS19 (3-ketoacyl-CoA synthase 19)
- KCS13 (3-ketoacyl-CoA synthase 13)
- KCS10 (3-ketoacyl-CoA synthase 10)
- KCS20 (3-ketoacyl-CoA synthase 20)
- KCS16 (3-ketoacyl-CoA synthase 16)
- KCS3 (3-ketoacyl-CoA synthase 3)
- KCS6 (3-ketoacyl-CoA synthase 6)
- KCS18 (3-ketoacyl-CoA synthase 18)
- KCS1 (3-ketoacyl-CoA synthase 1)
- KCS15 (3-ketoacyl-CoA synthase 15)
- KCS5 (3-ketoacyl-CoA synthase 5)

Gene set: ACYL_LIPID_METABOLISM_FAMILY_KETOACYL-COA_SYNTHASE
Acyl Lipid Metabolism Family ,Ketoacyl-CoA Synthase
Collection: other
